PpGpp biosynthesis in Yersinia pseudotuberculosis serotype O:3 (strain YPIII)

Class: Purine metabolism

Sub-pathway: ppGpp from GTP
Step 2 of 2: Guanosine-5'-triphosphate,3'-diphosphate pyrophosphatase, gene gppA (YPK_4037), UniProt B1JQ12, EC 3.6.1.40
  guanosine 3'-diphosphate 5'-triphosphate + H2O = guanosine 3',5'-bis(diphosphate) + phosphate + H(+) [RHEA:13073]
  Function: Catalyzes the conversion of pppGpp to ppGpp. Guanosine pentaphosphate (pppGpp) is a cytoplasmic signaling molecule which together with ppGpp controls the 'stringent response', an adaptive process that allows bacteria to respond to amino acid starvation, resulting in the coordinated regulation of numerous cellular activities.
  Evidence for the pathway: by sequence model
